Protein: Kifap3 (kinesin-associated protein 3)
Species: Mus musculus
Database: PhosphoSitePlus regulatory sites
Protein type: Adaptor/scaffold
UniProt: P70188

Modified sites with a known effect (1):
- S60 phosphorylation: QKIIRLKsLNANTDI | domain KAP | function: molecular association, regulation; intracellular localization; phosphorylation | process: cell differentiation, inhibited; cytoskeletal reorganization | protein binding: TRIM46 (disrupted) | note: primes phosphorylation at other sites | PMID 31461655
